Wnt signalling regulation of osteoblasts and osteoclasts
Wnt/β-catenin signaling pathway: proteins' roles in osteoporosis and cancer diseases and the regulatory effects of natural compounds on osteoporosis. Xiaohao Wang, et al. Mol Med. 2024;30(NA). PMC11520425, F2

Schematic diagram of Wnt signalling regulation of osteoblasts and osteoclasts. In osteoblasts, β-catenin-dependent classical signalling induces bone formation by promoting osteoblastogenesis and upregulating OPG expression. Non-β-catenin-dependent atypical signalling enhances LRP5/6 expression and promotes osteoblast differentiation. runx1 activates Wnt signalling by increasing Wnts expression and promotes osteoblast differentiation. Non-canonical Wnt5a signalling via ROR2 activates RhoA, which is necessary and sufficient for osteoblast differentiation. In addition, Wnts also promote osteoblast differentiation and bone formation through PLC/PKCδ signalling. In osteoblasts, classical Wnt signalling inhibits bone resorption, while non-classical Wnt signalling promotes bone resorption.Wnt5a-ROR2 signalling enhances RANKL-induced osteoclastogenesis by increasing RANK expression through activation of c-Jun.The Wnt5a-ROR2 signalling pathway activates Rho in an adaptor-dependent manner with the aptamer protein Daam2.Subsequently, the Rho effector kinase Pkn2 activates Rho. Subsequently, the Rho effector kinase Pkn3 binds to c-Src and promotes actin ring formation, thereby increasing bone resorption. Wnt4 and Wnt16 inhibit RANKL-induced activation of NF-kB and NFATc1 signalling, thereby inhibiting osteoclast differentiation

Automatic matches of the figure's words to Homo sapiens gene names (unchecked): LRP5, LRP6, CTNNB1, MCC, ROR2, RHOA, RHO, SRC, PKN3
